Pathway figure: Genome-wide Transcriptional Profiling of Appressorium Development by the Rice Blast Fungus Magnaporthe oryzae
Paper: Genome-wide Transcriptional Profiling of Appressorium Development by the Rice Blast Fungus Magnaporthe oryzae . Darren M. Soanes, et al. PLoS Pathog. 2012 Feb;8(2):e1002514. PMC3276559, F4

Caption: A. The β-oxidation pathway, B. melanin biosynthesis, C. the glyoxylate shunt. For each enzyme, bar graphs show abundance of transcripts encoding this gene in: Guy11 mycelium grown in complete medium (green bar), Δpmk1 mutant conidia left to germinate for 4 h (red bar), Guy11 time course of appresorium development (4 h, 6 h, 8 h, 14 h, 16 h – black bars left to right).
